Lactosylceramide 4-alpha-galactosyltransferase (gene A4GALT, UniProt Q9NPC4, HMDBP00874, locus 22q13.2); also called Alpha-1,4-N-acetylglucosaminyltransferase, Alpha-1,4-galactosyltransferase, Alpha4Gal-T1, CD77 synthase, Gb3 synthase, Globotriaosylceramide synthase, P1/Pk synthase, UDP-galactose:beta-D-galactosyl-beta1-R 4-alpha-D-galactosyltransferase

Organism: Homo sapiens
Type: enzyme
EC: 2.4.1.228
Location: Golgi apparatus membrane; Single-pass type II membrane protein (Probable)
General function: Involved in galactosyltransferase activity
Specific function: Necessary for the biosynthesis of the Pk antigen of blood histogroup P. Catalyzes the transfer of galactose to lactosylceramide and galactosylceramide. Necessary for the synthesis of the receptor for bacterial verotoxins.
Domains: Gb3_synth (PF04572), Gly_transf_sug (PF04488)

Reactions
Uridine diphosphategalactose + beta-D-galactosyl-(1->4)-D-glucosyl-(1<->1)-ceramide = Uridine 5'-diphosphate + alpha-D-galactosyl-(1->4)-beta-D-galactosyl-(1->4)-D-glucosyl-(1<->1)-ceramide (experimental data)
UDP-D-galactose + Lactosylceramide = UDP+Globotriaosylceramide (experimental data; R05960)

Associated metabolites
LacCer(d18:1/12:0); LacCer(d18:1/24:1(15Z)); LacCer(d18:1/26:1(17Z)); LacCer(d18:1/26:0); LacCer(d18:1/25:0); 3-O-Sulfogalactosylceramide (d18:1/24:0); Galactosylsphingosine; Galactosylceramide (d18:1/16:0); Galactosylceramide (d18:1/18:0); Galactosylceramide (d18:1/20:0); Galactosylceramide (d18:1/22:0); Galactosylceramide (d18:1/24:1(15Z)); Galactosylceramide (d18:1/26:1(17Z)); Galactosylceramide (d18:1/18:1(9Z)); 3-O-Sulfogalactosylceramide (d18:1/12:0); 3-O-Sulfogalactosylceramide (d18:1/14:0); 3-O-Sulfogalactosylceramide (d18:1/16:0); 3-O-Sulfogalactosylceramide (d18:1/18:0); 3-O-Sulfogalactosylceramide (d18:1/20:0); 3-O-Sulfogalactosylceramide (d18:1/22:0); 3-O-Sulfogalactosylceramide (d18:1/18:1(9Z)); 3-O-Sulfogalactosylceramide (d18:1/24:1(15Z)); 3-O-Sulfogalactosylceramide (d18:1/26:1(17Z)); Galactosylceramide (d18:1/12:0); Galactosylceramide (d18:1/14:0); LacCer(d18:1/16:0); LacCer(d18:1/18:0); LacCer(d18:1/22:0); LacCer(d18:1/24:0); Uridine 5'-diphosphate; Uridine diphosphategalactose; Trihexosylceramide (d18:1/12:0); Trihexosylceramide (d18:1/9Z-18:1); Trihexosylceramide (d18:1/16:0); Trihexosylceramide (d18:1/18:0); Trihexosylceramide (d18:1/20:0); Trihexosylceramide (d18:1/22:0); Trihexosylceramide (d18:1/24:1(15Z)); Trihexosylceramide (d18:1/26:1(17Z)); Trihexosylceramide (d18:1/24:0); Trihexosylceramide (d18:1/25:0)

Pathways
Glycosphingolipid biosynthesis - globo and isoglobo series (map00603); protein glycosylation

Gene Ontology
Biological process: protein glycosylation; plasma membrane organization; glycosphingolipid biosynthetic process
Cellular component: integral to Golgi membrane; Golgi stack
Component: cytoplasmic part; intracellular part; cell part; golgi apparatus part; golgi stack
Function: transferase activity; galactosyltransferase activity; transferase activity, transferring hexosyl groups; transferase activity, transferring glycosyl groups; catalytic activity
Molecular function: lactosylceramide 4-alpha-galactosyltransferase activity; galactosyltransferase activity

References
PMID 14702039, PMID 15489334, PMID 10591208, PMID 15014171, PMID 10748143, PMID 10747952, PMID 10993874, PMID 11896312